MNXR154505: 1-acylglycerol-3-phosphate O-acyltransferase (L. major)

Reaction: 1 Acyl sn glycerol 3 phosphate L major (MNXM1091646) + 8 Alpha Linoyl CoA n C1839 12 15CoA (MNXM1092551) + 8 Gamma Linoyl CoA n C1836 9 12CoA (MNXM1093045) + 29 Linoleoyl CoA n C1829 12CoA (MNXM1093275) + 33 Oleoyl CoA n C1819CoA (MNXM1093493) + 3 tetradecanoyl-CoA (MNXM1104283) + 9 hexadecanoyl-CoA (MNXM1106160) + 10 Stearyl CoA n C180CoA (MNXM733343) = Phosphatidate (MNXM1093594) + 100 CoA (MNXM727276)
Not balanced or not checked.
Compounds:
- 1 Acyl sn glycerol 3 phosphate L major (MNXM1091646; biggM:1ag3p_LM)
- Alpha Linoyl CoA n C1839 12 15CoA (MNXM1092551; biggM:alincoa)
- Gamma Linoyl CoA n C1836 9 12CoA (MNXM1093045; biggM:glincoa)
- Linoleoyl CoA n C1829 12CoA (MNXM1093275; biggM:lincoa)
- Oleoyl CoA n C1819CoA (MNXM1093493; biggM:olcoa)
- tetradecanoyl-CoA (MNXM1104283; chebi:57385), C35H58N7O17P3S, charge -4, SMILES CCCCCCCCCCCCCC(=O)SCCNC(=O)CCNC(=O)[C@H](O)C(C)(C)COP(=O)([O-])OP(=O)([O-])OC[C@H]1O[C@@H](N2C=NC3=C2N=CN=C3N)[C@H](O)[C@@H]1OP(=O)([O-])[O-]
- hexadecanoyl-CoA (MNXM1106160; chebi:57379), C37H62N7O17P3S, charge -4, SMILES CCCCCCCCCCCCCCCC(=O)SCCNC(=O)CCNC(=O)[C@H](O)C(C)(C)COP(=O)([O-])OP(=O)([O-])OC[C@H]1O[C@@H](N2C=NC3=C2N=CN=C3N)[C@H](O)[C@@H]1OP(=O)([O-])[O-]
- Stearyl CoA n C180CoA (MNXM733343; biggM:strcoa)
- Phosphatidate (MNXM1093594; biggM:pa_LM)
- CoA (MNXM727276; chebi:57287), C21H32N7O16P3S, charge -4, SMILES CC(C)(COP(=O)([O-])OP(=O)([O-])OC[C@H]1O[C@@H](N2C=NC3=C2N=CN=C3N)[C@H](O)[C@@H]1OP(=O)([O-])[O-])[C@@H](O)C(=O)NCCC(=O)NCCS

The same reaction in each source database:
- BiGG AGPATi_LM (1-acylglycerol-3-phosphate O-acyltransferase (L. major)): Coenzyme A + 0.01 Phosphatidate C3840H6824O800P100 = 0.09 Palmitoyl-CoA (n-C16:0CoA) + 0.03 Tetradecanoyl-CoA (n-C14:0CoA) + 0.1 Stearyl CoA  n C180CoA  C39H66N7O17P3S + 0.08 Gamma Linoyl CoA  n C1836 9 12CoA  C39H60N7O17P3S + 0.08 Alpha Linoyl CoA  n C1839 12 15CoA  C39H60N7O17P3S + 0.33 Oleoyl CoA  n C1819CoA  C39H64N7O17P3S + 0.29 Linoleoyl CoA  n C1829 12CoA  C39H62N7O17P3S + 0.01 1 Acyl sn glycerol 3 phosphate  L major  C2070H3762O700P100
- BiGG AGPATim_LM (1-acylglycerol-3-phosphate O-acyltransferase (L. major)): Coenzyme A + 0.01 Phosphatidate C3840H6824O800P100 = 0.09 Palmitoyl-CoA (n-C16:0CoA) + 0.03 Tetradecanoyl-CoA (n-C14:0CoA) + 0.01 1 Acyl sn glycerol 3 phosphate  L major  C2070H3762O700P100 + 0.08 Alpha Linoyl CoA  n C1839 12 15CoA  C39H60N7O17P3S + 0.08 Gamma Linoyl CoA  n C1836 9 12CoA  C39H60N7O17P3S + 0.29 Linoleoyl CoA  n C1829 12CoA  C39H62N7O17P3S + 0.33 Oleoyl CoA  n C1819CoA  C39H64N7O17P3S + 0.1 Stearyl CoA  n C180CoA  C39H66N7O17P3S
